ZNF677 (Homo sapiens): relations recorded in Comparative Toxicogenomics Database

ZNF677 is affected by 2,3,7,8-tetrachlorodibenzodioxine [PMID 22574217]; Arsenic [PMID 25304211]; arsenite(3-) [PMID 23974009]; benzo[a]pyrene [PMID 27901495]; doxorubicin [PMID 29803840]; methylmercury chloride [PMID 28001369]; nickel atom [PMID 24768652]; phenylmercury acetate [PMID 26272509]; potassium chromate [PMID 22714537]; sunitinib [PMID 31533062]; valproic acid [PMID 23179753, 26272509, 29154799].